Organism: Homo sapiens
Source: CORUM
Cell line: in vitro
Purification: x-ray crystallography
Reference: PMID 8355279

Subunits (1):
- F10 (coagulation factor X): Coagulation factor X

Complex: Factor Xa complex
Factor X (F10) is essential for blood coagulation. Antigenic and functional deficiencies of factor X result in moderate to severe bleeding diatheses.
Synonyms: F10 complex
Functions: blood coagulation; peptidase activity
Drugs: Using prolongation of the prothrombin time (PT) experiments in plasma, it was shown that rivaroxaban inhibits the activity of the factor Xa complex (PMID: 18491993). Using blood clotting experiments such as international normalized ratio (INR) and activated partial thromboplastin time (aPTT) with human plasma, it was shown that apixaban inhibits the activity of the factor Xa complex (PMID: 22759198). Using blood clotting experiments such as activated partial thromboplastin time (aPTT), international normalized ratio (INR) and prothrombin time (PT), it was shown that edoxaban inhibits the activity of the factor Xa complex (PMID: 20081065). Using blood clotting experiments such as prolongation of the prothrombin time (PT) experiments in plasma, it was shown that betrixaban inhibits the activity of the factor Xa complex (PMID: 19297154).
